Pathway: L-arginine biosynthesis
Organism: Staphylococcus saprophyticus subsp. saprophyticus (strain ATCC 15305 / DSM 20229 / NCIMB 8711 / NCTC 7292 / S-41)

Class: Amino-acid biosynthesis

Regulator: Arginine repressor, gene argR (SSP1234), UniProt Q49XW5
  Location: Cytoplasm
  Function: Regulates arginine biosynthesis genes.

Sub-pathway: L-ornithine and N-acetyl-L-glutamate from L-glutamate and N(2)-acetyl-L-ornithine (cyclic)
Step 1 of 1: Arginine biosynthesis bifunctional protein ArgJ, gene argJ (SSP0222), UniProt Q4A0N0, EC 2.3.1.35, 2.3.1.1
  N(2)-acetyl-L-ornithine + L-glutamate = N-acetyl-L-glutamate + L-ornithine [RHEA:15349]
  L-glutamate + acetyl-CoA = N-acetyl-L-glutamate + CoA + H(+) [RHEA:24292]
  Location: Cytoplasm
  Function: Catalyzes two activities which are involved in the cyclic version of arginine biosynthesis: the synthesis of N-acetylglutamate from glutamate and acetyl-CoA as the acetyl donor, and of ornithine by transacetylation between N(2)-acetylornithine and glutamate.
  Evidence for the pathway: by sequence model

Sub-pathway: N(2)-acetyl-L-ornithine from L-glutamate
Step 1 of 4: Arginine biosynthesis bifunctional protein ArgJ, gene argJ (SSP0222), UniProt Q4A0N0, EC 2.3.1.35, 2.3.1.1
  N(2)-acetyl-L-ornithine + L-glutamate = N-acetyl-L-glutamate + L-ornithine [RHEA:15349]
  L-glutamate + acetyl-CoA = N-acetyl-L-glutamate + CoA + H(+) [RHEA:24292]
  Location: Cytoplasm
  Function: Catalyzes two activities which are involved in the cyclic version of arginine biosynthesis: the synthesis of N-acetylglutamate from glutamate and acetyl-CoA as the acetyl donor, and of ornithine by transacetylation between N(2)-acetylornithine and glutamate.
  Evidence for the pathway: by sequence model
Step 2 of 4: Acetylglutamate kinase, gene argB (SSP0223), UniProt Q4A0M9, EC 2.7.2.8
  N-acetyl-L-glutamate + ATP = N-acetyl-L-glutamyl 5-phosphate + ADP [RHEA:14629]
  Location: Cytoplasm
  Evidence for the pathway: by sequence model
Step 3 of 4: N-acetyl-gamma-glutamyl-phosphate reductase, gene argC (SSP0221), UniProt Q4A0N1, EC 1.2.1.38
  N-acetyl-L-glutamate 5-semialdehyde + phosphate + NADP(+) = N-acetyl-L-glutamyl 5-phosphate + NADPH + H(+) [RHEA:21588]
  Location: Cytoplasm
  Evidence for the pathway: by sequence model

Sub-pathway: carbamoyl phosphate from bicarbonate
Step 1 of 1: Carbamoyl phosphate synthase small chain, gene carA (SSP1570), UniProt Q49WY3, EC 6.3.5.5
  hydrogencarbonate + L-glutamine + 2 ATP + H2O = carbamoyl phosphate + L-glutamate + 2 ADP + phosphate + 2 H(+) [RHEA:18633]
  L-glutamine + H2O = L-glutamate + NH4(+) [RHEA:15889]
  Evidence for the pathway: by sequence model
Step 1 of 1: Carbamoyl phosphate synthase large chain, gene carB (SSP1569), UniProt Q49WY4, EC 6.3.4.16, 6.3.5.5
  hydrogencarbonate + L-glutamine + 2 ATP + H2O = carbamoyl phosphate + L-glutamate + 2 ADP + phosphate + 2 H(+) [RHEA:18633]
  hydrogencarbonate + NH4(+) + 2 ATP = carbamoyl phosphate + 2 ADP + phosphate + 2 H(+) [RHEA:18029]
  Cofactors: Mg(2+), Mn(2+)
  Function: Large subunit of the glutamine-dependent carbamoyl phosphate synthetase (CPSase). CPSase catalyzes the formation of carbamoyl phosphate from the ammonia moiety of glutamine, carbonate, and phosphate donated by ATP, constituting the first step of 2 biosynthetic pathways, one leading to arginine and/or urea and the other to pyrimidine nucleotides. The large subunit (synthetase) binds the substrates ammonia (free or transferred from glutamine from the small subunit), hydrogencarbonate and ATP and carries out an ATP-coupled ligase reaction, activating hydrogencarbonate by forming carboxy phosphate which reacts with ammonia to form carbamoyl phosphate.
  Evidence for the pathway: by sequence model

Sub-pathway: L-arginine from L-ornithine and carbamoyl phosphate
Step 2 of 3: Argininosuccinate synthase, gene argG (SSP1814), UniProt Q49WA0, EC 6.3.4.5
  L-citrulline + L-aspartate + ATP = 2-(N(omega)-L-arginino)succinate + AMP + diphosphate + H(+) [RHEA:10932]
  Location: Cytoplasm
  Evidence for the pathway: by sequence model
Step 3 of 3: Argininosuccinate lyase, gene argH (SSP1815), UniProt Q49W99, EC 4.3.2.1
  2-(N(omega)-L-arginino)succinate = fumarate + L-arginine [RHEA:24020]
  Location: Cytoplasm
  Evidence for the pathway: by sequence model
